Pathway figure: Details of CBX members regulate Wnt/Beta-catenin, Hippo, MARK signalling pathways in tumours and mechanism
Paper: Epigenetic regulatory protein chromobox family regulates multiple signalling pathways and mechanisms in cancer. Weiyu Su, et al. Clin Epigenetics. 2025;17(NA). PMC11907984, F3
Possible Homo sapiens genes, matched automatically to the figure's text: GC, CBX1, NDUFA13, CBX3, CBX2, CBX4, CBX8, HMGA2, NCAPG, CTNNB1, FGFR2, PDE4B, CCND1, KRAS, CBX7, DNMT1, DNMT3A, WTIP, AKR1B10, BMP4

Caption: Details of CBX members regulate Wnt/β-catenin, Hippo, MARK signalling pathways in tumours and mechanism. (A) CBX1 and CBX3, respectively, play a transcriptional activation role in HCC and CRC (the specific mechanism of action is not yet clear), could upregulate the expression of downstream target genes to promote the activation of Wnt/β-catenin signalling pathway and play a tumour promotion role. However, it is not clear CBX2/4/8 through what transcriptional regulatory mechanism overactivates the Wnt/β-catenin signalling pathway in GC/LUAD/LSCC cells to play the role of carcinogenic factors. CBX7 could act as a methylation reader to identify H3K27me3 on the promoter of downstream target genes, silence the expression of downstream target genes through classical PRC1-dependent transcriptional pathway, inhibiting the activation of Wnt/β-catenin signalling pathway, and act as a cancer suppressor. However, although CBX7 also exists as a tumour suppressor in BC cells, it exerts transcriptional activation independently of the classical PRC1-dependent pathway, upregulates the expression of downstream target genes, and inhibits the activation of Wnt/β-catenin signalling pathway. (B) CBX2 in HCC might be independent of the classical PRC1-dependent pathway, playing a role in transcriptional activation (the specific mechanism is not clear), upregulating the expression of downstream target genes, inhibiting the activation of Hippo signalling pathway, and playing a role in tumour promotion. However, the transcriptional regulatory mechanism of oncogenic factor CBX4 in inhibiting Hippo signalling pathway activation in LUAD cells in the context of KrasG12D mutation remains unclear. In GBM, CBX7 could inhibit the expression of downstream target genes through classical PRC1-dependent pathway transcription, promote the activation of tumour suppression-related Hippo signalling pathway, inhibit the activation of EMT-related SAPK/JNK signalling pathway, and play a role as a cancer suppressor, which is conducive to patients' prognosis. CBX2 could inhibit the expression of downstream target genes through classical PRC1-dependent pathway transcription, promote the activation of MAPK signalling pathway in AML, and play a role as a carcinogenic factor. Although CBX8 could recognize H3K27me3 in HCC cells, it transcriptionally activating the expression of downstream target genes through other mechanisms independent of the classical PRC1-dependent pathway, promoting the activation of MAPK signalling pathway, and playing a role as a carcinogenic factor. The transcriptional regulation mechanism of oncogenic factor CBX7 in promoting the activation of MAPK signalling pathway in OC cells remains unclear. CBX7 could silence the expression of downstream target genes through classical PRC1-dependent transcriptional pathway, inhibit the activation of MAPK signalling pathway in UBC, and act as a tumour-suppressive factor. However, it is not clear whether the transcriptional regulation mechanism of CBX7 is involved in the regulation of ERK/MAPK signalling pathway activation in NSCLC cells
